# Aspartate carbamoyltransferase (gene PYRB, UniProt A7H2Q9, HMDBP12490); also called Aspartate transcarbamylase, ATCase

Organism: Campylobacter jejuni subsp. doylei 269.97
EC: 2.1.3.2
Domains: OTCace (PF00185), OTCace_N (PF02729)

## Pathways
Alanine, aspartate and glutamate metabolism (map00250); Biosynthesis of cofactors (map01240); Pyrimidine metabolism (map00240); UMP biosynthesis via de novo pathway

## Associated metabolites
Carbamoyl

## Gene Ontology
Biological process: cellular amino acid metabolic process; 'de novo' pyrimidine nucleobase biosynthetic process; 'de novo' UMP biosynthetic process
Molecular function: amino acid binding; aspartate carbamoyltransferase activity